An enzyme

[Reaction]
- (1) [C-phycocyanin beta-subunit]-Cys155-phycocyanobilin = apo-[C-phycocyanin beta-subunit] + (2R,3E)-phycocyanobilin
- (2) [phycoerythrocyanin beta-subunit]-Cys155-phycocyanobilin = apo-[phycoerythrocyanin beta-subunit] + (2R,3E)-phycocyanobilin

[Substrates]
- [C-phycocyanin beta-subunit]-Cys155-phycocyanobilin; [phycoerythrocyanin beta-subunit]-Cys155-phycocyanobilin

[Products]
- apo-[C-phycocyanin beta-subunit]; (2R,3E)-phycocyanobilin; apo-[phycoerythrocyanin beta-subunit]

This enzyme is phycobiliprotein beta-cysteine-155 phycobilin lyase.
EC 4.4.1.30
Class: Lyases > Carbon-sulfur lyases > Carbon-sulfur lyases (only sub-subclass identified to date)
Systematic name: [phycobiliprotein beta-subunit]-Cys155-phycocyanobilin:phycocyanobilin lyase
Also called: cpcT (gene name); cpeT1 (gene name); cpcT1 (gene name)

[Comment]
- The enzyme, found in cyanobacteria and red algae, catalyses the attachment of the phycobilin chromophore phycocyanobilin to cysteine 155 of the beta subunits of the phycobiliproteins C-phycocyanin and phycoerythrocyanin. The numbering used here corresponds to the enzyme from Anabaena, and could vary slightly in other organisms.

[History]
- EC 4.4.1.30 created 2015

[References]
- Zhao KH et al. Lyase activities of CpcS- and CpcT-like proteins from Nostoc PCC7120 and sequential reconstitution of binding sites of phycoerythrocyanin and phycocyanin  beta-subunits. J Biol Chem 282:34093-103 (2007) PMID:17895251
- Zhang R et al. Molecular cloning and expression analysis of a new bilin lyase: the cpcT gene encoding a bilin lyase responsible for attachment of phycocyanobilin to Cys-153 on the beta-subunit of phycocyanin in Arthrospira platensis FACHB314. Gene 544:191-7 (2014) PMID:24768724
- Zhou W et al. Structure and mechanism of the phycobiliprotein lyase CpcT. J Biol Chem 289:26677-89 (2014) PMID:25074932
